Hexachlorocyclohexane
Ovis aries, Comparative Toxicogenomics Database, MeSH D001556

Hexachlorocyclohexane affects the expression of protein:
- LHB (PMID 10434936)
